Organism: Paracidovorax citrulli (strain AAC00-1) (Acidovorax citrulli)

Sub-pathway: AMP from ADP
Step 1 of 1: Adenylate kinase, gene adk (Aave_2561), UniProt A1TQ96, EC 2.7.4.3
  AMP + ATP = 2 ADP [RHEA:12973]
  Location: Cytoplasm
  Evidence for the pathway: by sequence model

Sub-pathway: AMP from adenine
Step 1 of 1: Adenine phosphoribosyltransferase, gene apt (Aave_4787), UniProt A1TWI0, EC 2.4.2.7
  AMP + diphosphate = 5-phospho-alpha-D-ribose 1-diphosphate + adenine [RHEA:16609]
  Location: Cytoplasm
  Evidence for the pathway: by sequence model

Pathway: AMP biosynthesis via salvage pathway (purine metabolism) in Paracidovorax citrulli (strain AAC00-1) (Acidovorax citrulli).
